MNXR162855: Triacylglycerol acylhydrolase (14:0/20:5(5Z,8Z,11Z,14Z,17Z)/20:5(5Z,8Z,11Z,14Z,17Z))

Reaction: 1,2-Diacyl-sn-glycerol(14:0/20:5(5Z,8Z,11Z,14Z,17Z)) (MNXM1091508) + (5Z,8Z,11Z,14Z,17Z)-eicosapentaenoate (MNXM727959) = Triacylglycerol (14:0/20:5(5Z,8Z,11Z,14Z,17Z)/20:5(5Z,8Z,11Z,14Z,17Z)) (MNXM1094169) + H2O (WATER)
Not balanced or not checked.
Compounds:
- 1,2-Diacyl-sn-glycerol(14:0/20:5(5Z,8Z,11Z,14Z,17Z)) (MNXM1091508; biggM:12dgr140205n3)
- (5Z,8Z,11Z,14Z,17Z)-eicosapentaenoate (MNXM727959; chebi:58562), C20H29O2, charge -1, SMILES CC/C=C\C/C=C\C/C=C\C/C=C\C/C=C\CCCC(=O)[O-]
- Triacylglycerol (14:0/20:5(5Z,8Z,11Z,14Z,17Z)/20:5(5Z,8Z,11Z,14Z,17Z)) (MNXM1094169; biggM:tag140205n3205n3)
- H2O (WATER; mnx:WATER), H2O, charge 0, SMILES [H]O[H]

The same reaction in each source database:
- BiGG TAGAH_MYRS_EPA_EPA_c (Triacylglycerol acylhydrolase (14:0/20:5(5Z,8Z,11Z,14Z,17Z)/20:5(5Z,8Z,11Z,14Z,17Z))): H+ + Timnodonic acid C20:5, n-3 + 1,2-Diacyl-sn-glycerol(14:0/20:5(5Z,8Z,11Z,14Z,17Z)) = H2O H2O + Triacylglycerol (14:0/20:5(5Z,8Z,11Z,14Z,17Z)/20:5(5Z,8Z,11Z,14Z,17Z))
